Organism: Carboxydothermus hydrogenoformans (strain ATCC BAA-161 / DSM 6008 / Z-2901)

Member: D-alanine--D-alanine ligase, gene ddl (CHY_1346), UniProt Q3ACF5, EC 6.3.2.4
  2 D-alanine + ATP = D-alanyl-D-alanine + ADP + phosphate + H(+) [RHEA:11224]
  Cofactors: Mg(2+), Mn(2+)
  Location: Cytoplasm
  Evidence for the pathway: by sequence model
Member: Phospho-N-acetylmuramoyl-pentapeptide-transferase, gene mraY (CHY_2072), UniProt Q3AAE3, EC 2.7.8.13
  UDP-N-acetyl-alpha-D-muramoyl-L-alanyl-gamma-D-glutamyl-meso-2,6-diaminopimeloyl-D-alanyl-D-alanine + di-trans,octa-cis-undecaprenyl phosphate = di-trans,octa-cis-undecaprenyl diphospho-N-acetyl-alpha-D-muramoyl-L-alanyl-D-glutamyl-meso-2,6-diaminopimeloyl-D-alanyl-D-alanine + UMP [RHEA:28386]
  Cofactors: Mg(2+)
  Location: Cell membrane; Multi-pass membrane protein
  Evidence for the pathway: by sequence model
Member: UDP-N-acetylglucosamine 1-carboxyvinyltransferase 1, gene murA1 (CHY_2066), UniProt Q3AAE9, EC 2.5.1.7
  phosphoenolpyruvate + UDP-N-acetyl-alpha-D-glucosamine = UDP-N-acetyl-3-O-(1-carboxyvinyl)-alpha-D-glucosamine + phosphate [RHEA:18681]
  Location: Cytoplasm
  Function: Cell wall formation. Adds enolpyruvyl to UDP-N-acetylglucosamine.
  Evidence for the pathway: by sequence model
Member: UDP-N-acetylglucosamine 1-carboxyvinyltransferase 2, gene murA2 (CHY_2542), UniProt Q3A949, EC 2.5.1.7
  phosphoenolpyruvate + UDP-N-acetyl-alpha-D-glucosamine = UDP-N-acetyl-3-O-(1-carboxyvinyl)-alpha-D-glucosamine + phosphate [RHEA:18681]
  Location: Cytoplasm
  Evidence for the pathway: by sequence model
Member: UDP-N-acetylenolpyruvoylglucosamine reductase, gene murB (CHY_2067), UniProt Q3AAE8, EC 1.3.1.98
  UDP-N-acetyl-alpha-D-muramate + NADP(+) = UDP-N-acetyl-3-O-(1-carboxyvinyl)-alpha-D-glucosamine + NADPH + H(+) [RHEA:12248]
  Cofactors: FAD
  Location: Cytoplasm
  Function: Cell wall formation.
  Evidence for the pathway: by sequence model
Member: UDP-N-acetylmuramate--L-alanine ligase, gene murC (CHY_2068), UniProt Q3AAE7, EC 6.3.2.8
  UDP-N-acetyl-alpha-D-muramate + L-alanine + ATP = UDP-N-acetyl-alpha-D-muramoyl-L-alanine + ADP + phosphate + H(+) [RHEA:23372]
  Location: Cytoplasm
  Evidence for the pathway: by sequence model
Member: UDP-N-acetylmuramoylalanine--D-glutamate ligase, gene murD (CHY_2071), UniProt Q3AAE4, EC 6.3.2.9
  UDP-N-acetyl-alpha-D-muramoyl-L-alanine + D-glutamate + ATP = UDP-N-acetyl-alpha-D-muramoyl-L-alanyl-D-glutamate + ADP + phosphate + H(+) [RHEA:16429]
  Location: Cytoplasm
  Evidence for the pathway: by sequence model
Member: UDP-N-acetylglucosamine--N-acetylmuramyl-(pentapeptide) pyrophosphoryl-undecaprenol N-acetylglucosamine transferase, gene murG (CHY_2069), UniProt Q3AAE6, EC 2.4.1.227
  di-trans,octa-cis-undecaprenyl diphospho-N-acetyl-alpha-D-muramoyl-L-alanyl-D-glutamyl-meso-2,6-diaminopimeloyl-D-alanyl-D-alanine + UDP-N-acetyl-alpha-D-glucosamine = di-trans,octa-cis-undecaprenyl diphospho-[N-acetyl-alpha-D-glucosaminyl-(1->4)]-N-acetyl-alpha-D-muramoyl-L-alanyl-D-glutamyl-meso-2,6-diaminopimeloyl-D-alanyl-D-alanine + UDP + H(+) [RHEA:31227]
  Location: Cell membrane; Peripheral membrane protein; Cytoplasmic side
  Evidence for the pathway: by sequence model
Member: Glutamate racemase, gene murI (CHY_0306), UniProt Q3AFA8, EC 5.1.1.3
  L-glutamate = D-glutamate [RHEA:12813]
  Function: Provides the (R)-glutamate required for cell wall biosynthesis.
  Evidence for the pathway: by sequence model

Pathway: peptidoglycan biosynthesis (cell wall biogenesis) in Carboxydothermus hydrogenoformans (strain ATCC BAA-161 / DSM 6008 / Z-2901).
